CSPG4 (Homo sapiens): relations recorded in Comparative Toxicogenomics Database

CSPG4 is affected by (-)-epigallocatechin 3-gallate [PMID 22079256]; 2,4,6-tribromophenol [PMID 31675489]; 4,4'-sulfonyldiphenol [PMID 34186270]; 5-aza-2'-deoxycytidine [PMID 23300844]; Arsenic [PMID 25304211]; Bisphenol B [PMID 34186270]; Copper [PMID 31162603]; FR900359 [PMID 37730182]; S-(1,2-dichlorovinyl)-L-cysteine [PMID 35811015]; Selenium [PMID 19244175]; Vitamin E [PMID 19244175]; aflatoxin B1 [PMID 21641981, 22100608]; benzo[a]pyrene [PMID 27901495, 32234424]; bisphenol A [PMID 26063408, 27685785, 32622090, 34186270]; chelator [PMID 31162603]; cisplatin [PMID 23300844]; decabromodiphenyl ether [PMID 31675489]; doxorubicin [PMID 16404146, 29803840, 30031762]; lipopolysaccharide [PMID 35811015]; microcystin-LR [PMID 29518473]; nickel sulfate [PMID 22714537]; paracetamol [PMID 29067470, 33387578]; potassium chromate [PMID 22079256]; sodium arsenite [PMID 34032870]; sulforaphane [PMID 31838189].
CSPG4 is affected by sunitinib [PMID 31533062]; tamoxifen [PMID 15590111]; tebuconazole [PMID 30458266]; temozolomide [PMID 31758290]; tert-butyl hydroperoxide [PMID 15336504]; ursodeoxycholic acid [PMID 18422935]; valproic acid [PMID 29154799].